Organism: Francisella tularensis subsp. tularensis (strain SCHU S4 / Schu 4)

Sub-pathway: AMP from ADP
Step 1 of 1: Adenylate kinase, gene adk (FTT_1161), UniProt Q5NFR4, EC 2.7.4.3
  AMP + ATP = 2 ADP [RHEA:12973]
  Location: Cytoplasm
  Evidence for the pathway: by sequence model

Sub-pathway: AMP from adenine
Step 1 of 1: Adenine phosphoribosyltransferase, gene apt (FTT_0078), UniProt Q5NII9, EC 2.4.2.7
  AMP + diphosphate = 5-phospho-alpha-D-ribose 1-diphosphate + adenine [RHEA:16609]
  Location: Cytoplasm
  Evidence for the pathway: by sequence model

Pathway: AMP biosynthesis via salvage pathway (purine metabolism) in Francisella tularensis subsp. tularensis (strain SCHU S4 / Schu 4).
